EC 2.7.10.2: non-specific protein-tyrosine kinase (BRENDA) (part 14 of 31)

Ki (continued):
- 0.000334 mM for N-[5-(benzylsulfanyl)-1,3,4-thiadiazol-2-yl]-4-chlorobenzamide; Homo sapiens [Radi 2008]
- 0.000354 mM for 4-fluoro-N-[5-[(4-fluorobenzyl)sulfanyl]-1,3,4-thiadiazol-2-yl]benzamide; Homo sapiens [Radi 2008]
- 0.000369 mM for N-[5-[(3-chlorobenzyl)sulfanyl]-1,3,4-thiadiazol-2-yl]-4-fluorobenzamide; Homo sapiens [Radi 2008]
- 0.0004 mM for N-[5-(benzylsulfanyl)-1,3,4-thiadiazol-2-yl]-4-chlorobenzamide; Homo sapiens [Radi 2008]
- 0.000406 mM for 2-chloro-N-[5-[(4-fluorobenzyl)sulfanyl]-1,3,4-thiadiazol-2-yl]benzamide; Homo sapiens [Radi 2008]
- 0.000464 mM for N-[5-(benzylsulfanyl)-1,3,4-thiadiazol-2-yl]-4-chlorobenzamide; Homo sapiens [Radi 2008]
- 0.000522 mM for N-[5-[(4-bromobenzyl)sulfanyl]-1,3,4-thiadiazol-2-yl]-2-chlorobenzamide; Homo sapiens [Radi 2008]
- 0.00053 mM for N-[4-methyl-3-([3-[6-(methylamino)pyrimidin-4-yl]pyridin-2-yl]amino)phenyl]-3-(trifluoromethyl)benzamide (non-receptor tyrosine kinase Src, pH and temperature not specified in the publication); Homo sapiens [Hari 2013]
- 0.000569 mM for 4-fluoro-N-[5-[(3-fluorobenzyl)sulfanyl]-1,3,4-thiadiazol-2-yl]benzamide; Homo sapiens [Radi 2008]
- 0.00063 mM for N-(3-phenoxyphenyl)-4-(thiazol-2-yl)pyrimidin-2-amine; Homo sapiens [Farmer 2008]
- 0.000718 mM for 2-chloro-N-[5-[(3-fluorobenzyl)sulfanyl]-1,3,4-thiadiazol-2-yl]benzamide; Homo sapiens [Radi 2008]
- 0.00076 mM for 2-chloro-N-[5-[(3-chlorobenzyl)sulfanyl]-1,3,4-thiadiazol-2-yl]benzamide; Homo sapiens [Radi 2008]
- 0.0009 mM for 2-chloro-N-[5-[(4-fluorobenzyl)sulfanyl]-1,3,4-thiadiazol-2-yl]benzamide; Homo sapiens [Radi 2008]
- 0.00092 mM for N-[5-(benzylsulfanyl)-1,3,4-thiadiazol-2-yl]-2-chlorobenzamide; Homo sapiens [Radi 2008]
- 0.001137 mM for N-[5-(benzylsulfanyl)-1,3,4-thiadiazol-2-yl]-2-chlorobenzamide; Homo sapiens [Radi 2008]
- 0.00126 mM for 2-chloro-N-[5-[(4-methoxybenzyl)sulfanyl]-1,3,4-thiadiazol-2-yl]benzamide; Homo sapiens [Radi 2008]
- 0.0017 mM for ATP-1,13-Trioxa-Suc-phospho-Tyr-Glu-Glu-Ile-OH (30°C, Src); Homo sapiens [Nam 2004]
- 0.001817 mM for 4-methyl-N-(3-methylphenyl)-6-(1,3-thiazol-2-yl)pyrimidin-2-amine; Homo sapiens [Farmer 2008]
- 0.0026 mM for ATP-1,13-Trioxa-SA-phospho-Tyr-g-p-azido-Glu-Glu-Ile-OH (30°C, Src); Homo sapiens [Nam 2004]
- 0.0031 mM for imatinib; Homo sapiens [Radi 2008]
- 0.0033 mM for imatinib (Ki above 0.0033 mM, non-receptor tyrosine kinase Src, pH and temperature not specified in the publication); Homo sapiens [Hari 2013]
- 0.0101 mM for ATP-beta-Ala-phospho-Tyr-Glu-Glu-Ile-OH (30°C, Src); Homo sapiens [Nam 2004]
- 0.0115 mM for ATP-6-Ahex-phospho-Tyr-Glu-Glu-Ile-OH (30°C, Src); Homo sapiens [Nam 2004]
- 0.0141 mM for ATP-8-Aoct-phospho-Tyr-Glu-Glu-Ile-OH (30°C, Src); Homo sapiens [Nam 2004]
- 0.0158 mM for ATP-11-Aund-phospho-Tyr-Glu-Glu-Ile-OH (30°C, Src); Homo sapiens [Nam 2004]
- 0.0161 mM for ATP-1,8-Diam-Suc-1,8-Diam-Suc-phospho-Tyr-Glu-Glu-Ile-OH (30°C, Src); Homo sapiens [Nam 2004]
- 0.0253 mM for ATP-1,13-Trioxa-Suc-phospho-Tyr-Glu-Glu-Ile-OH (30°C, Lck); Homo sapiens [Nam 2004]
- 0.03 mM for ATP-1,13-Trioxa-SA-phospho-Tyr-g-p-azido-Glu-Glu-Ile-OH (30°C, Lck); Homo sapiens [Nam 2004]
- 0.0355 mM for ATP-8-Aoct-phospho-Tyr-Glu-Glu-Ile-OH (30°C, Lck); Homo sapiens [Nam 2004]
- 0.0426 mM for ATP-1,8-Diam-Suc-1,8-Diam-Suc-phospho-Tyr-Glu-Glu-Ile-OH (30°C, Lck); Homo sapiens [Nam 2004]
- 0.0455 mM for ATP-6-Ahex-phospho-Tyr-Glu-Glu-Ile-OH (30°C, Lck); Homo sapiens [Nam 2004]
- 0.0472 mM for ATP-11-Aund-phospho-Tyr-Glu-Glu-Ile-OH (30°C, Lck); Homo sapiens [Nam 2004]
- 0.0571 mM for ATP-gamma-S (30°C, Src); Homo sapiens [Nam 2004]
- 0.1078 mM for ATP-beta-Ala-phospho-Tyr-Glu-Glu-Ile-OH (30°C, Lck); Homo sapiens [Nam 2004]
- 0.1414 mM for AcpYEEI (30°C, Src); Homo sapiens [Nam 2004]

IC50:
- 0.00000023 mM for 9-[(E)-2-(2,6-dimethylphenyl)ethenyl]-N-[4-(dimethylphosphoryl)phenyl]-2-(4-methylpiperazin-1-yl)-9H-purin-6-amine; Homo sapiens [Wang 2008]
- 0.00000023 mM for 9-[(E)-2-(2,6-dimethylphenyl)ethenyl]-N-[4-(dimethylphosphoryl)phenyl]-2-morpholin-4-yl-9H-purin-6-amine; Homo sapiens [Wang 2008]
- 0.00000025 mM for INCB16562 (JAK2); Homo sapiens [Li 2010a]
- 0.0000003 mM for INCB20 (TYK2, in 50 mM, Tris-HCl (pH 7.8), 100 mM NaCl, 5 mM dithiothreitol, and 0.1 mg/ml bovine serum albumin, at 25°C); Homo sapiens [Burger 2009]
- 0.00000046 mM for 3-(9-[(E)-2-(2,6-dimethylphenyl)ethenyl]-6-[[4-(dimethylphosphoryl)phenyl]amino]-9H-purin-2-yl)propanenitrile; Homo sapiens [Wang 2008]
- 0.00000046 mM for 9-[(E)-2-(2,6-dimethylphenyl)ethenyl]-N-[4-(dimethylphosphoryl)phenyl]-2-(1-methylethoxy)-9H-purin-6-amine; Homo sapiens [Wang 2008]
- 0.00000046 mM for 9-[(E)-2-(2,6-dimethylphenyl)ethenyl]-N-[4-(dimethylphosphoryl)phenyl]-2-(1-methylpiperidin-4-yl)-9H-purin-6-amine; Homo sapiens [Wang 2008]
- 0.00000046 mM for 9-[(E)-2-(2,6-dimethylphenyl)ethenyl]-N-[4-(dimethylphosphoryl)phenyl]-2-(1H-imidazol-1-yl)-9H-purin-6-amine; Homo sapiens [Wang 2008]
- 0.00000046 mM for 9-[(E)-2-(2,6-dimethylphenyl)ethenyl]-N-[4-(dimethylphosphoryl)phenyl]-2-(2-methoxyethoxy)-9H-purin-6-amine; Homo sapiens [Wang 2008]
- 0.00000046 mM for 9-[(E)-2-(2,6-dimethylphenyl)ethenyl]-N-[4-(dimethylphosphoryl)phenyl]-2-(pyrrolidin-3-yloxy)-9H-purin-6-amine; Homo sapiens [Wang 2008]
- 0.00000046 mM for 9-[(E)-2-(2,6-dimethylphenyl)ethenyl]-N-[4-(dimethylphosphoryl)phenyl]-2-methoxy-9H-purin-6-amine; Homo sapiens [Wang 2008]
- 0.00000046 mM for N-[4-(dimethylphosphoryl)phenyl]-9-[(E)-2-(5-methyl-1H-indazol-4-yl)ethenyl]-9H-purin-6-amine; Homo sapiens [Wang 2008]
- 0.0000005 mM for 9-[(E)-2-(2,6-dimethylphenyl)ethenyl]-N-[4-(dimethylphosphoryl)phenyl]-2-(pyrrolidin-3-yloxy)-9H-purin-6-amine; Homo sapiens [Wang 2008]
- 0.0000005 mM for INCB20 (JAK2, in 50 mM, Tris-HCl (pH 7.8), 100 mM NaCl, 5 mM dithiothreitol, and 0.1 mg/ml bovine serum albumin, at 25°C); Homo sapiens [Burger 2009]
- 0.0000005 mM for INCB20 (JAK3, in 50 mM, Tris-HCl (pH 7.8), 100 mM NaCl, 5 mM dithiothreitol, and 0.1 mg/ml bovine serum albumin, at 25°C); Homo sapiens [Burger 2009]
- 0.00000055 mM for 3-amino-5-((2S)-3-methylbutan-2-yl)-7-[1-methyl-5-(morpholin-4-yl)-1H-pyrazol-3-yl]-1,5-dihydro-4H-pyrazolo[4,3-c]pyridin-4-one (37°C, pH not specified in the publication); Homo sapiens [Yogo 2016]
- 0.00000065 mM for ibrutinib (pH and temperature not specified in the publication); Homo sapiens [Zou 2016]
- 0.0000008 mM for 4-[4-([[3-tert-butyl-1-(quinolin-6-yl)-1H-pyrazol-5-yl]carbamoyl]amino)-3-fluorophenoxy]-N-methylpyridine-2-carboxamide (wild-type, pH not specified in the publication, temperature not specified in the publication); Homo sapiens [Chan 2011]
- 0.0000008 mM for baricitinib (37°C, pH not specified in the publication); Homo sapiens [Yogo 2016]
- 0.00000089 mM for 9-[(E)-2-(2,6-dimethylphenyl)ethenyl]-N-[4-(dimethylphosphoryl)phenyl]-2-(1-methylethyl)-9H-purin-6-amine; Homo sapiens [Wang 2008]
- 0.0000009 mM for INCB20 (JAK1, in 50 mM, Tris-HCl (pH 7.8), 100 mM NaCl, 5 mM dithiothreitol, and 0.1 mg/ml bovine serum albumin, at 25°C); Homo sapiens [Burger 2009]
- 0.00000092 mM for 3-amino-5-((2S)-3-methylbutan-2-yl)-7-[5-(morpholin-4-yl)-pyridin-2-yl]-1,5-dihydro-4H-pyrazolo[4,3-c]pyridin-4-one (37°C, pH not specified in the publication); Homo sapiens [Yogo 2016]
- 0.00000098 mM for 3-amino-5-((2S)-3-methylbutan-2-yl)-7-[1-methyl-5-(tetrahydro-2H-pyran-4-yl)-1H-pyrazol-3-yl]-1,5-dihydro-4H-pyrazolo[4,3-c]-pyridin-4-one (37°C, pH not specified in the publication); Homo sapiens [Yogo 2016]
- 0.00000099 mM for baricitinib (37°C, pH not specified in the publication); Homo sapiens [Yogo 2016]
- 0.000001 mM for AP23464; Homo sapiens [Wang 2008]
- 0.000001 mM for SKI-606 (inhibition of BCR-ABL); Homo sapiens [Tauchi 2006]
- 0.0000012 mM for 3-amino-7-[5-(1,1-dioxidothiomorpholin-4-yl)-1-methyl-1H-pyrazol-3-yl]-5-((2S)-3-methylbutan-2-yl)-1,5-dihydro-4H-pyrazolo[4,3-c]pyridin-4-one (37°C, pH not specified in the publication); Homo sapiens [Yogo 2016]
- 0.00000129 mM for 2-cyclopentyl-9-[(E)-2-(2,6-dimethylphenyl)ethenyl]-N-[4-(dimethylphosphoryl)phenyl]-9H-purin-6-amine; Homo sapiens [Wang 2008]
- 0.00000143 mM for 9-[(E)-2-(2,6-dimethylphenyl)ethenyl]-N-[4-(dimethylphosphoryl)phenyl]-2-pyrrolidin-1-yl-9H-purin-6-amine; Homo sapiens [Wang 2008]
- 0.0000015 mM for 3-amino-5-(3-methylbutan-2-yl)-7-[5-(morpholin-4-yl)pyridin-2-yl]-1,5-dihydro-4H-pyrazolo[4,3-c]pyridin-4-one (37°C, pH not specified in the publication); Homo sapiens [Yogo 2016]
- 0.00000157 mM for 9-[(E)-2-(2,6-dimethylphenyl)ethenyl]-N-[4-(dimethylphosphoryl)phenyl]-2-(2-methoxyethoxy)-9H-purin-6-amine; Homo sapiens [Wang 2008]
- 0.00000163 mM for 9-[(E)-2-(2,6-dimethylphenyl)ethenyl]-N-[4-(dimethylphosphoryl)phenyl]-2-(1H-imidazol-1-yl)-9H-purin-6-amine; Homo sapiens [Wang 2008]
- 0.00000178 mM for 9-[(E)-2-(2,6-dimethylphenyl)ethenyl]-N-[4-(dipropylphosphoryl)phenyl]-2-(1-methylethyl)-9H-purin-6-amine; Homo sapiens [Wang 2008]
- 0.0000018 mM for 9-[(E)-2-(2,6-dimethylphenyl)ethenyl]-N-[4-(dimethylphosphoryl)phenyl]-2-methoxy-9H-purin-6-amine; Homo sapiens [Wang 2008]
- 0.000002 mM for 4-(3-(6-fluoro-1-oxoisoindolin-2-yl)-2-methylphenyl)-7-(2-hydroxypropan-2-yl)-9H-carbazole-1-carboxamide (at pH 7.4 and 22°C); Mus musculus [De Lucca 2016]
- 0.000002 mM for 4-(3-(7-fluoro-4-oxoquinazolin-3(4H)-yl)-2-methylphenyl)-7-(2-hydroxypropan-2-yl)-9H-carbazole-1-carboxamide (at pH 7.4 and 22°C); Mus musculus [De Lucca 2016]
- 0.000002 mM for 4-(3-(8-fluoro-4-oxoquinazolin-3(4H)-yl)-2-methylphenyl)-7-(2-hydroxypropan-2-yl)-9H-carbazole-1-carboxamide (at pH 7.4 and 22°C); Mus musculus [De Lucca 2016]
- 0.0000021 mM for 3-amino-7-[5-(2-hydroxypropan-2-yl)-1-methyl-1H-pyrazol-3-yl]-5-((2S)-3-methylbutan-2-yl)-1,5-dihydro-4H-pyrazolo[4,3-c]pyridin-4-one (37°C, pH not specified in the publication); Homo sapiens [Yogo 2016]
- 0.0000022 mM for INCB16562 (JAK1); Homo sapiens [Li 2010a]
- 0.0000023 mM for 3-amino-5-((2S)-3-methylbutan-2-yl)-7-[5-(morpholin-4-yl)-pyridin-2-yl]-1,5-dihydro-4H-pyrazolo[4,3-c]pyridin-4-one (37°C, pH not specified in the publication); Homo sapiens [Yogo 2016]
- 0.00000236 mM for N-[4-(dimethylphosphoryl)phenyl]-9-[(E)-2-(1H-indazol-4-yl)ethenyl]-9H-purin-6-amine; Homo sapiens [Wang 2008]
- 0.0000027 mM for INCB16562 (TYK2); Homo sapiens [Li 2010a]
- 0.00000277 mM for 9-[(E)-2-(2-chloro-6-methylphenyl)ethenyl]-N-[4-(dimethylphosphoryl)phenyl]-9H-purin-6-amine; Homo sapiens [Wang 2008]
- 0.0000028 mM for 3-amino-5-((2S)-3-methylbutan-2-yl)-7-[1-methyl-5-(morpholin-4-yl)-1H-pyrazol-3-yl]-1,5-dihydro-4H-pyrazolo[4,3-c]pyridin-4-one (37°C, pH not specified in the publication); Homo sapiens [Yogo 2016]
- 0.000003 mM for 7-(2-hydroxypropan-2-yl)-4-(2-methyl-3-(1-oxo-3,4-dihydroisoquinolin-2(1H)-yl)phenyl)-9H-carbazole-1-carboxamide (at pH 7.4 and 22°C); Mus musculus [De Lucca 2016]
- 0.000003 mM for 7-(2-hydroxypropan-2-yl)-4-[2-methyl-3-(4-oxo-3,4-dihydroquinazolin-3-yl)phenyl]-9H-carbazole-1-carboxamide (at pH 7.4 and 22°C); Mus musculus [De Lucca 2016]
- 0.000003 mM for 7-(hydroxymethyl)-4-(2-methyl-3-(4-oxoquinazolin-3(4H)-yl)phenyl)-9H-carbazole-1-carboxamide (at pH 7.4 and 22°C); Mus musculus [De Lucca 2016]
- 0.00000302 mM for 9-[(E)-2-(2,6-dimethylphenyl)ethenyl]-N-[4-(dimethylphosphoryl)phenyl]-2-morpholin-4-yl-9H-purin-6-amine; Homo sapiens [Wang 2008]
- 0.0000033 mM for 3-amino-7-[5-(2-hydroxypropan-2-yl)-1-methyl-1H-pyrazol-3-yl]-5-((2S)-3-methylbutan-2-yl)-1,5-dihydro-4H-pyrazolo[4,3-c]pyridin-4-one (37°C, pH not specified in the publication); Homo sapiens [Yogo 2016]
- 0.00000358 mM for 9-[(E)-2-(2,6-dimethylphenyl)ethenyl]-N-[4-(dimethylphosphoryl)phenyl]-9H-purin-6-amine; Homo sapiens [Wang 2008]
- 0.00000374 mM for 9-[(E)-2-(2,6-dimethylphenyl)ethenyl]-N6-[4-(dimethylphosphoryl)phenyl]-N2,N2-dimethyl-9H-purine-2,6-diamine; Homo sapiens [Wang 2008]
- 0.000004 mM for 4-(2-fluoro-3-(4-oxoquinazolin-3(4H)-yl)phenyl)-7-(2-hydroxypropan-2-yl)-9H-carbazole-1-carboxamide (at pH 7.4 and 22°C); Mus musculus [De Lucca 2016]
- 0.000004 mM for 4-[4-([[3-tert-butyl-1-(quinolin-6-yl)-1H-pyrazol-5-yl]carbamoyl]amino)-3-fluorophenoxy]-N-methylpyridine-2-carboxamide (mutant T315I, pH not specified in the publication, temperature not specified in the publication); Homo sapiens [Chan 2011]
- 0.000004 mM for 9-[(E)-2-(2,6-dimethylphenyl)ethenyl]-N-[4-(dipropylphosphoryl)phenyl]-9H-purin-6-amine; Homo sapiens [Wang 2008]
- 0.0000046 mM for 3-amino-5-((2S)-3-methylbutan-2-yl)-7-[1-methyl-5-(tetrahydro-2H-pyran-4-yl)-1H-pyrazol-3-yl]-1,5-dihydro-4H-pyrazolo[4,3-c]-pyridin-4-one (37°C, pH not specified in the publication); Homo sapiens [Yogo 2016]
- 0.0000046 mM for 3-amino-7-[5-(1,1-dioxidothiomorpholin-4-yl)-1-methyl-1H-pyrazol-3-yl]-5-((2S)-3-methylbutan-2-yl)-1,5-dihydro-4H-pyrazolo[4,3-c]pyridin-4-one (37°C, pH not specified in the publication); Homo sapiens [Yogo 2016]
- 0.000005 mM for 4-(2-methyl-3-(1-oxoisoindolin-2-yl)phenyl)-7-(4-methylpiperazine-1-carbonyl)-9H-carbazole-1-carboxamide (at pH 7.4 and 22°C); Mus musculus [De Lucca 2016]
- 0.000005 mM for 4-(3-(4-fluorobenzamido)-2-methylphenyl)-7-(4-methylpiperazine-1-carbonyl)-9H-carbazole-1-carboxamide (at pH 7.4 and 22°C); Mus musculus [De Lucca 2016]
- 0.000005 mM for 4-(3-(5-fluoro-4-oxoquinazolin-3(4H)-yl)-2-methylphenyl)-7-(2-hydroxypropan-2-yl)-9H-carbazole-1-carboxamide (at pH 7.4 and 22°C); Mus musculus [De Lucca 2016]
- 0.000005 mM for 7-(2-hydroxypropan-2-yl)-4-(2-methyl-3-(1-oxoisoindolin-2-yl)phenyl)-9H-carbazole-1-carboxamide (at pH 7.4 and 22°C); Mus musculus [De Lucca 2016]
- 0.000005 mM for 7-(2-hydroxypropan-2-yl)-4-(2-methyl-3-(1-oxoisoquinolin-2(1H)-yl)phenyl)-9H-carbazole-1-carboxamide (at pH 7.4 and 22°C); Mus musculus [De Lucca 2016]
- 0.000005 mM for dasatinib (inhibition of Btk kinase, pH 7.5); Homo sapiens [Hantschel 2007]
- 0.0000053 mM for 3-amino-5-(3-methylbutan-2-yl)-7-[5-(morpholin-4-yl)pyridin-2-yl]-1,5-dihydro-4H-pyrazolo[4,3-c]pyridin-4-one (37°C, pH not specified in the publication); Homo sapiens [Yogo 2016]
- 0.0000055 mM for 3-amino-5-((2S)-3-methylbutan-2-yl)-7-(1-methyl-1H-pyrazol-3-yl)-1,5-dihydro-4H-pyrazolo[4,3-c]pyridin-4-one (37°C, pH not specified in the publication); Homo sapiens [Yogo 2016]
- 0.00000556 mM for 9-[(E)-2-(2-chloro-6-methylphenyl)ethenyl]-N-[4-(dimethylphosphoryl)phenyl]-9H-purin-6-amine; Homo sapiens [Wang 2008]
- 0.00000593 mM for 9-[(E)-2-(2,6-dimethylphenyl)ethenyl]-N-[4-(dipropylphosphoryl)phenyl]-2-(1-methylethyl)-9H-purin-6-amine; Homo sapiens [Wang 2008]
- 0.0000063 mM for 3-amino-5-(3-methylbutan-2-yl)-7-(1-methyl-1H-pyrazol-3-yl)-1,5-dihydro-4H-pyrazolo[4,3-c]pyridin-4-one (37°C, pH not specified in the publication); Homo sapiens [Yogo 2016]
- 0.0000064 mM for 3-amino-5-((2S)-3-methylbutan-2-yl)-7-(1-methyl-1H-pyrazol-3-yl)-1,5-dihydro-4H-pyrazolo[4,3-c]pyridin-4-one (37°C, pH not specified in the publication); Homo sapiens [Yogo 2016]
- 0.00000658 mM for 9-[(Z)-2-(2,6-dimethylphenyl)ethenyl]-N-[4-(dipropylphosphoryl)phenyl]-2-(1-methylethyl)-9H-purin-6-amine; Homo sapiens [Wang 2008]
- 0.0000068 mM for 9-[(E)-2-(2,6-dimethylphenyl)ethenyl]-N-[4-(dimethylphosphoryl)phenyl]-2-(4-methylpiperazin-1-yl)-9H-purin-6-amine; Homo sapiens [Wang 2008]
- 0.0000069 mM for 3-amino-5-((2S)-3-methylbutan-2-yl)-7-[5-(morpholin-4-yl)-pyridin-2-yl]-1,5-dihydro-4H-pyrazolo[4,3-c]pyridin-4-one (37°C, pH not specified in the publication); Homo sapiens [Yogo 2016]
- 0.000007 mM for 3-amino-5-((2S)-3-methylbutan-2-yl)-7-[5-(morpholin-4-yl)-pyridin-2-yl]-1,5-dihydro-4H-pyrazolo[4,3-c]pyridin-4-one (37°C, pH not specified in the publication); Homo sapiens [Yogo 2016]
- 0.000007 mM for 4-(3-(6-fluoro-4-oxoquinazolin-3(4H)-yl)-2-methylphenyl)-7-(2-hydroxypropan-2-yl)-9H-carbazole-1-carboxamide (at pH 7.4 and 22°C); Mus musculus [De Lucca 2016]
- 0.00000732 mM for 9-[(E)-2-(2,6-dimethylphenyl)ethenyl]-N-[4-(dimethylphosphoryl)phenyl]-2-(1-methylethoxy)-9H-purin-6-amine; Homo sapiens [Wang 2008]
- 0.00000831 mM for 9-[(E)-2-(2,6-dimethylphenyl)ethenyl]-N-[4-(dimethylphosphoryl)phenyl]-9H-purin-6-amine; Homo sapiens [Wang 2008]
- 0.0000087 mM for baricitinib (37°C, pH not specified in the publication); Homo sapiens [Yogo 2016]
- 0.000009 mM for 4-(3-(5-fluoropicolinamido)-2-methylphenyl)-7-(4-methylpiperazine-1-carbonyl)-9H-carbazole-1-carboxamide (at pH 7.4 and 22°C); Mus musculus [De Lucca 2016]
- 0.000009 mM for 4-amino-5-(4-chlorophenyl)-7-(t-butyl)pyrazolo[3,4-d]pyrimidine (substrate Csk binding protein, Cbp); Mus musculus [Williams 2009]
- 0.0000097 mM for 3-amino-5-((2R)-3-methylbutan-2-yl)-7-[5-(morpholin-4-yl)-pyridin-2-yl]-1,5-dihydro-4H-pyrazolo[4,3-c]pyridin-4-one (37°C, pH not specified in the publication); Homo sapiens [Yogo 2016]
- 0.00001 mM for ON012380 (below, inhibition of BCR-ABL); Homo sapiens [Tauchi 2006]
- 0.0000101 mM for INCB16562 (JAK3); Homo sapiens [Li 2010a]
- 0.000011 mM for 4-(3-(4-fluorobenzamido)-2-methylphenyl)-7-(isopropylamino)-9H-carbazole-1-carboxamide (at pH 7.4 and 22°C); Mus musculus [De Lucca 2016]
- 0.000011 mM for dasatinib (substrate Csk binding protein, Cbp); Mus musculus [Williams 2009]
- 0.000012 mM for 3-amino-5-((2S)-3-methylbutan-2-yl)-7-[1-methyl-5-(tetrahydro-2H-pyran-4-yl)-1H-pyrazol-3-yl]-1,5-dihydro-4H-pyrazolo[4,3-c]-pyridin-4-one (37°C, pH not specified in the publication); Homo sapiens [Yogo 2016]
- 0.000012 mM for 3-amino-5-isobutyl-7-(1-methyl-1H-pyrazol-3-yl)-1,5-dihydro-4H-pyrazolo[4,3-c]pyridin-4-one (37°C, pH not specified in the publication); Homo sapiens [Yogo 2016]
- 0.000013 mM for 3-amino-5-(3-methylbutan-2-yl)-7-[5-(morpholin-4-yl)pyridin-2-yl]-1,5-dihydro-4H-pyrazolo[4,3-c]pyridin-4-one (37°C, pH not specified in the publication); Homo sapiens [Yogo 2016]
- 0.000013 mM for 3-amino-7-[5-(1,1-dioxidothiomorpholin-4-yl)-1-methyl-1H-pyrazol-3-yl]-5-((2S)-3-methylbutan-2-yl)-1,5-dihydro-4H-pyrazolo[4,3-c]pyridin-4-one (37°C, pH not specified in the publication); Homo sapiens [Yogo 2016]
- 0.000014 mM for 3-amino-5-((2S)-3-methylbutan-2-yl)-7-[1-methyl-5-(morpholin-4-yl)-1H-pyrazol-3-yl]-1,5-dihydro-4H-pyrazolo[4,3-c]pyridin-4-one (37°C, pH not specified in the publication); Homo sapiens [Yogo 2016]
- 0.000014 mM for dasatinib (inhibition of Abl kinase, pH 7.5); Homo sapiens [Hantschel 2007]
- 0.000015 mM for 3-amino-5-(3-methylbutan-2-yl)-7-[5-(morpholin-4-yl)pyridin-2-yl]-1,5-dihydro-4H-pyrazolo[4,3-c]pyridin-4-one (37°C, pH not specified in the publication); Homo sapiens [Yogo 2016]
- 0.0000158 mM for 9-[(E)-2-(2,6-dimethylphenyl)ethenyl]-N-[4-(dimethylphosphoryl)phenyl]-2-(1-methylethyl)-9H-purin-6-amine; Homo sapiens [Wang 2008]
- 0.000016 mM for 3-amino-5-((2S)-3-methylbutan-2-yl)-7-[1-methyl-5-(morpholin-4-yl)-1H-pyrazol-3-yl]-1,5-dihydro-4H-pyrazolo[4,3-c]pyridin-4-one (37°C, pH not specified in the publication); Homo sapiens [Yogo 2016]
- 0.000016 mM for 3-amino-7-[5-(2-hydroxypropan-2-yl)-1-methyl-1H-pyrazol-3-yl]-5-((2S)-3-methylbutan-2-yl)-1,5-dihydro-4H-pyrazolo[4,3-c]pyridin-4-one (37°C, pH not specified in the publication); Homo sapiens [Yogo 2016]
- 0.0000167 mM for N-[4-(dimethylphosphoryl)phenyl]-9-[(E)-2-(1H-indol-4-yl)ethenyl]-9H-purin-6-amine; Homo sapiens [Wang 2008]
- 0.000017 mM for 3-amino-7-[5-(2-hydroxypropan-2-yl)-1-methyl-1H-pyrazol-3-yl]-5-((2S)-3-methylbutan-2-yl)-1,5-dihydro-4H-pyrazolo[4,3-c]pyridin-4-one (37°C, pH not specified in the publication); Homo sapiens [Yogo 2016]
- 0.000017 mM for N-[4-(dimethylphosphoryl)phenyl]-9-[(E)-2-(1H-indazol-4-yl)ethenyl]-9H-purin-6-amine; Homo sapiens [Wang 2008]
- 0.0000172 mM for LFM-A13; Mus musculus [MacPartlin 2008]
- 0.0000173 mM for 9-[(E)-2-(2,6-dimethylphenyl)ethenyl]-N-[4-(dipropylphosphoryl)phenyl]-9H-purin-6-amine; Homo sapiens [Wang 2008]
- 0.0000176 mM for 9-[(E)-2-(2,6-dimethylphenyl)ethenyl]-N6-[4-(dimethylphosphoryl)phenyl]-N2,N2-dimethyl-9H-purine-2,6-diamine; Homo sapiens [Wang 2008]
- 0.0000195 mM for 9-[(E)-2-(2,6-dimethylphenyl)ethenyl]-N-[4-(dimethylphosphoryl)phenyl]-2-pyrrolidin-1-yl-9H-purin-6-amine; Homo sapiens [Wang 2008]
- 0.000024 mM for 3-amino-5-((2S)-3-methylbutan-2-yl)-7-[1-methyl-5-(tetrahydro-2H-pyran-4-yl)-1H-pyrazol-3-yl]-1,5-dihydro-4H-pyrazolo[4,3-c]-pyridin-4-one (37°C, pH not specified in the publication); Homo sapiens [Yogo 2016]
- 0.000025 mM for baricitinib (37°C, pH not specified in the publication); Homo sapiens [Yogo 2016]
- 0.000025 mM for nilotinib (ABL1); Homo sapiens [Walz 2008]
- 0.00003 mM for 3-amino-5-((2S)-3-methylbutan-2-yl)-7-(1-methyl-1H-pyrazol-3-yl)-1,5-dihydro-4H-pyrazolo[4,3-c]pyridin-4-one (37°C, pH not specified in the publication); Homo sapiens [Yogo 2016]
- 0.0000318 mM for N-[4-(dipropylphosphoryl)phenyl]-2-(1-methylethyl)-9-[(E)-2-phenylethenyl]-9H-purin-6-amine; Homo sapiens [Wang 2008]
- 0.000032 mM for 3-amino-5-(3-methylbutan-2-yl)-7-(1-methyl-1H-pyrazol-3-yl)-1,5-dihydro-4H-pyrazolo[4,3-c]pyridin-4-one (37°C, pH not specified in the publication); Homo sapiens [Yogo 2016]
- 0.0000323 mM for 2-cyclopentyl-9-[(E)-2-(2,6-dimethylphenyl)ethenyl]-N-[4-(dimethylphosphoryl)phenyl]-9H-purin-6-amine; Homo sapiens [Wang 2008]
- 0.000033 mM for 3-amino-5-sec-butyl-7-(1-methyl-1H-pyrazol-3-yl)-1,5-dihydro-4H-pyrazolo[4,3-c]pyridin-4-one (37°C, pH not specified in the publication); Homo sapiens [Yogo 2016]
- 0.000035 mM for SU6656 (substrate Csk binding protein, Cbp); Mus musculus [Williams 2009]
- 0.000037 mM for BGB324 (pH and temperature not specified in the publication); Homo sapiens [Myers 2018]
- 0.00004 mM for 3-([4-[(5-chloro-1,3-benzodioxol-4-yl)amino]pyrimidin-2-yl]amino)benzenesulfonamide; Mammalia [Bardelle 2008]
- 0.000044 mM for 7-(2-hydroxypropan-2-yl)-4-(3-(4-oxoquinazolin-3(4H)-yl)-phenyl)-9H-carbazole-1-carboxamide (at pH 7.4 and 22°C); Mus musculus [De Lucca 2016]
- 0.000052 mM for 3-amino-5-sec-butyl-7-(1-methyl-1H-pyrazol-3-yl)-1,5-dihydro-4H-pyrazolo[4,3-c]pyridin-4-one (37°C, pH not specified in the publication); Homo sapiens [Yogo 2016]
- 0.0000543 mM for 9-[(Z)-2-(2,6-dimethylphenyl)ethenyl]-N-[4-(dipropylphosphoryl)phenyl]-2-(1-methylethyl)-9H-purin-6-amine; Homo sapiens [Wang 2008]
- 0.000067 mM for 3-amino-7-[5-(1,1-dioxidothiomorpholin-4-yl)-1-methyl-1H-pyrazol-3-yl]-5-((2S)-3-methylbutan-2-yl)-1,5-dihydro-4H-pyrazolo[4,3-c]pyridin-4-one (37°C, pH not specified in the publication); Homo sapiens [Yogo 2016]
- 0.0000694 mM for 9-[(E)-2-(2-chlorophenyl)ethenyl]-N-[4-(dimethylphosphoryl)phenyl]-9H-purin-6-amine; Homo sapiens [Wang 2008]
- 0.00007 mM for 3-amino-5-((2S)-3-methylbutan-2-yl)-7-(1-methyl-1H-pyrazol-3-yl)-1,5-dihydro-4H-pyrazolo[4,3-c]pyridin-4-one (37°C, pH not specified in the publication); Homo sapiens [Yogo 2016]
- 0.000072 mM for 3-amino-5-isobutyl-7-(1-methyl-1H-pyrazol-3-yl)-1,5-dihydro-4H-pyrazolo[4,3-c]pyridin-4-one (37°C, pH not specified in the publication); Homo sapiens [Yogo 2016]
- 0.0000733 mM for N-[4-(dipropylphosphoryl)phenyl]-2-(1-methylethyl)-9-[(E)-2-phenylethenyl]-9H-purin-6-amine; Homo sapiens [Wang 2008]
- 0.000079 mM for 3-amino-5-(3-methylbutan-2-yl)-7-(1-methyl-1H-pyrazol-3-yl)-1,5-dihydro-4H-pyrazolo[4,3-c]pyridin-4-one (37°C, pH not specified in the publication); Homo sapiens [Yogo 2016]
- 0.000085 mM for 3-amino-5-((2R)-3-methylbutan-2-yl)-7-[5-(morpholin-4-yl)-pyridin-2-yl]-1,5-dihydro-4H-pyrazolo[4,3-c]pyridin-4-one (37°C, pH not specified in the publication); Homo sapiens [Yogo 2016]
- 0.00009 mM for N4-(5-chloro-1,3-benzodioxol-4-yl)-N2-[3-(methylsulfonyl)phenyl]pyrimidine-2,4-diamine; Mammalia [Bardelle 2008]
- 0.000091 mM for 3-amino-5-(2-methylpentan-3-yl)-7-(1-methyl-1H-pyrazol-3-yl)-1,5-dihydro-4H-pyrazolo[4,3-c]pyridin-4-one (37°C, pH not specified in the publication); Homo sapiens [Yogo 2016]
- 0.000091 mM for 3-amino-5-sec-butyl-7-(1-methyl-1H-pyrazol-3-yl)-1,5-dihydro-4H-pyrazolo[4,3-c]pyridin-4-one (37°C, pH not specified in the publication); Homo sapiens [Yogo 2016]
- 0.000092 mM for 3-amino-5-(2-methylpentan-3-yl)-7-(1-methyl-1H-pyrazol-3-yl)-1,5-dihydro-4H-pyrazolo[4,3-c]pyridin-4-one (37°C, pH not specified in the publication); Homo sapiens [Yogo 2016]
- 0.0001 mM for 3-amino-5-((2R)-3-methylbutan-2-yl)-7-[5-(morpholin-4-yl)-pyridin-2-yl]-1,5-dihydro-4H-pyrazolo[4,3-c]pyridin-4-one (37°C, pH not specified in the publication); Homo sapiens [Yogo 2016]
- 0.000126 mM for 9-[(E)-2-(2-chlorophenyl)ethenyl]-N-[4-(dimethylphosphoryl)phenyl]-9H-purin-6-amine; Homo sapiens [Wang 2008]
- 0.00014 mM for 3-amino-5-((2R)-3-methylbutan-2-yl)-7-[5-(morpholin-4-yl)-pyridin-2-yl]-1,5-dihydro-4H-pyrazolo[4,3-c]pyridin-4-one (37°C, pH not specified in the publication); Homo sapiens [Yogo 2016]
- 0.00018 mM for 3-amino-5-sec-butyl-7-(1-methyl-1H-pyrazol-3-yl)-1,5-dihydro-4H-pyrazolo[4,3-c]pyridin-4-one (37°C, pH not specified in the publication); Homo sapiens [Yogo 2016]
- 0.000198 mM for N-[4-(dimethylphosphoryl)phenyl]-9-[(E)-2-(1H-indol-4-yl)ethenyl]-9H-purin-6-amine; Homo sapiens [Wang 2008]
- 0.000228 mM for dasatinib (inhibition of Itk F435T kinase mutant, pH 7.5); Homo sapiens [Hantschel 2007]
- 0.00023 mM for 3-amino-5-isobutyl-7-(1-methyl-1H-pyrazol-3-yl)-1,5-dihydro-4H-pyrazolo[4,3-c]pyridin-4-one (37°C, pH not specified in the publication); Homo sapiens [Yogo 2016]
- 0.00024 mM for N4-(5-chloro-1,3-benzodioxol-4-yl)-N2-(3,4,5-trimethoxyphenyl)pyrimidine-2,4-diamine; Mammalia [Bardelle 2008]
- 0.00026 mM for 3-amino-5-(2-methylpentan-3-yl)-7-(1-methyl-1H-pyrazol-3-yl)-1,5-dihydro-4H-pyrazolo[4,3-c]pyridin-4-one (37°C, pH not specified in the publication); Homo sapiens [Yogo 2016]
- 0.000297 mM for dasatinib (inhibition of Tec kinase, pH 7.5); Homo sapiens [Hantschel 2007]
- 0.0003 mM for 4-([4-[(5-chloro-1,3-benzodioxol-4-yl)amino]pyrimidin-2-yl]amino)benzenesulfonamide; Mammalia [Bardelle 2008]
- 0.00031 mM for 3-amino-5-(3-methylbutan-2-yl)-7-(1-methyl-1H-pyrazol-3-yl)-1,5-dihydro-4H-pyrazolo[4,3-c]pyridin-4-one (37°C, pH not specified in the publication); Homo sapiens [Yogo 2016]
- 0.00035 mM for N-(5-chloro-1,3-benzodioxol-4-yl)-6-methoxy-7-(3-piperidin-1-ylpropoxy)quinazolin-4-amine; Mammalia [Bardelle 2008]
- 0.00036 mM for epihematoxylol; Homo sapiens [Lin 2008a]
- 0.000376 mM for N-[4-(dipropylphosphoryl)phenyl]-2-(1-methylethyl)-9-[(Z)-2-phenylethenyl]-9H-purin-6-amine; Homo sapiens [Wang 2008]
- 0.00039 mM for 3-amino-5-isobutyl-7-(1-methyl-1H-pyrazol-3-yl)-1,5-dihydro-4H-pyrazolo[4,3-c]pyridin-4-one (37°C, pH not specified in the publication); Homo sapiens [Yogo 2016]
- 0.00044 mM for hematoxylin; Homo sapiens [Lin 2008a]
- 0.00046 mM for N4-(5-chloro-1,3-benzodioxol-4-yl)-N2-(3-methylphenyl)pyrimidine-2,4-diamine; Mammalia [Bardelle 2008]
- 0.00055 mM for 3-([4-[(5-chloro-1,3-benzodioxol-4-yl)amino]pyrimidin-2-yl]amino)benzonitrile; Mammalia [Bardelle 2008]
- 0.00058 mM for N4-(5-chloro-1,3-benzodioxol-4-yl)-N2-(3-morpholin-4-ylphenyl)pyrimidine-2,4-diamine; Mammalia [Bardelle 2008]
- 0.000626 mM for N-[4-(dipropylphosphoryl)phenyl]-2-(1-methylethyl)-9-[(Z)-2-phenylethenyl]-9H-purin-6-amine; Homo sapiens [Wang 2008]
- 0.00063 mM for N4-(5-chloro-1,3-benzodioxol-4-yl)-N2-[4-(methylsulfonyl)phenyl]pyrimidine-2,4-diamine; Mammalia [Bardelle 2008]
- 0.00064 mM for N4-(5-chloro-1,3-benzodioxol-4-yl)-N2-(3-methoxyphenyl)pyrimidine-2,4-diamine; Mammalia [Bardelle 2008]
- 0.00083 mM for 3-amino-5-(2-methylpentan-3-yl)-7-(1-methyl-1H-pyrazol-3-yl)-1,5-dihydro-4H-pyrazolo[4,3-c]pyridin-4-one (37°C, pH not specified in the publication); Homo sapiens [Yogo 2016]
- 0.00088 mM for 1-[4-[6-amino-5-(4-phenoxybenzoyl)pyrimidin-4-yl]piperazin-1-yl]prop-2-en-1-one (pH and temperature not specified in the publication); Homo sapiens [Zou 2016]
- 0.00093 mM for LS104 (in the presence of 0.02 mM ATP and 0.00015 mM substrate peptide); Homo sapiens [Lipka 2008]
- 0.001 mM for N4-(5-chloro-1,3-benzodioxol-4-yl)-N2-(4-morpholin-4-ylphenyl)pyrimidine-2,4-diamine; Mammalia [Bardelle 2008]
- 0.00107 mM for 1-(4-[[6-amino-5-(4-phenoxybenzoyl)pyrimidin-4-yl]amino]piperidin-1-yl)prop-2-en-1-one (pH and temperature not specified in the publication); Homo sapiens [Zou 2016]
- 0.00115 mM for N4-(5-chloro-1,3-benzodioxol-4-yl)-N2-(3-fluorophenyl)pyrimidine-2,4-diamine; Mammalia [Bardelle 2008]
- 0.00125 mM for 4-([4-[(5-chloro-1,3-benzodioxol-4-yl)amino]pyrimidin-2-yl]amino)benzonitrile; Mammalia [Bardelle 2008]
- 0.00132 mM for 1-[4-[6-amino-5-(4-ethoxybenzoyl)pyrimidin-4-yl]piperazin-1-yl]prop-2-en-1-one (pH and temperature not specified in the publication); Homo sapiens [Zou 2016]
- 0.00133 mM for N4-(5-chloro-1,3-benzodioxol-4-yl)-N2-(3-chlorophenyl)pyrimidine-2,4-diamine; Mammalia [Bardelle 2008]
- 0.00155 mM for N4-(5-chloro-1,3-benzodioxol-4-yl)-N2-phenylpyrimidine-2,4-diamine; Mammalia [Bardelle 2008]
- 0.0016 mM for haematoxylene; Homo sapiens [Lin 2008a]
- 0.0016 mM for N4-(5-chloro-1,3-benzodioxol-4-yl)-N2-(4-methylphenyl)pyrimidine-2,4-diamine; Mammalia [Bardelle 2008]
- 0.0018 mM for 1-[(3R)-3-[[6-amino-5-(4-ethoxybenzoyl)pyrimidin-4-yl]amino]piperidin-1-yl]prop-2-en-1-one (pH and temperature not specified in the publication); Homo sapiens [Zou 2016]
- 0.0018 mM for haematoxylone; Homo sapiens [Lin 2008a]
- 0.00193 mM for LS104 (in the presence of 0.02 mM ATP and 0.0003 mM substrate peptide); Homo sapiens [Lipka 2008]
- 0.00194 mM for N4-(5-chloro-1,3-benzodioxol-4-yl)-N2-(4-methoxyphenyl)pyrimidine-2,4-diamine; Mammalia [Bardelle 2008]
- 0.0023 mM for N4-(5-chloro-1,3-benzodioxol-4-yl)-N2-(4-fluorophenyl)pyrimidine-2,4-diamine; Mammalia [Bardelle 2008]
- 0.00252 mM for LS104 (in the presence of 0.02 mM ATP and 0.0015 mM substrate peptide); Homo sapiens [Lipka 2008]
- 0.00254 mM for N-(5-chloro-1,3-benzodioxol-4-yl)-N'-(3,4,5-trimethoxyphenyl)pyrimidine-4,6-diamine; Mammalia [Bardelle 2008]
- 0.00296 mM for N-(5-chloro-1,3-benzodioxol-4-yl)-N'-(3,4,5-trimethoxyphenyl)-1,3,5-triazine-2,4-diamine; Mammalia [Bardelle 2008]
- 0.00388 mM for N4-(5-chloro-1,3-benzodioxol-4-yl)-N2-(2-methoxyphenyl)pyrimidine-2,4-diamine; Mammalia [Bardelle 2008]
- 0.005 mM for N4-(5-chloro-1,3-benzodioxol-4-yl)-N2-(2-fluorophenyl)pyrimidine-2,4-diamine; Mammalia [Bardelle 2008]
- 0.006 mM for N4-(5-chloro-1,3-benzodioxol-4-yl)-N2-(4-chlorophenyl)pyrimidine-2,4-diamine; Mammalia [Bardelle 2008]
- 0.00785 mM for N4-(5-chloro-1,3-benzodioxol-4-yl)-N2-(2-morpholin-4-ylphenyl)pyrimidine-2,4-diamine; Mammalia [Bardelle 2008]
- 0.008 mM for staurosporine (i.e. ST, inhibition of Syk and Lyn, IC50 for Syk is 0.008 mM); Homo sapiens [Merciris 2003]
- 0.0102 mM for AG490 (JAK1, in 50 mM, Tris-HCl (pH 7.8), 100 mM NaCl, 5 mM dithiothreitol, and 0.1 mg/ml bovine serum albumin, at 25°C); Homo sapiens [Burger 2009]
- 0.0112 mM for AG490 (JAK2, in 50 mM, Tris-HCl (pH 7.8), 100 mM NaCl, 5 mM dithiothreitol, and 0.1 mg/ml bovine serum albumin, at 25°C); Homo sapiens [Burger 2009]
- 0.01132 mM for N4-(5-chloro-1,3-benzodioxol-4-yl)-N2-(2-chlorophenyl)pyrimidine-2,4-diamine; Mammalia [Bardelle 2008]
- 0.01396 mM for N4-(5-chloro-1,3-benzodioxol-4-yl)-N2-(2-methylphenyl)pyrimidine-2,4-diamine; Mammalia [Bardelle 2008]
- 0.0154 mM for AG490 (JAK3, in 50 mM, Tris-HCl (pH 7.8), 100 mM NaCl, 5 mM dithiothreitol, and 0.1 mg/ml bovine serum albumin, at 25°C); Homo sapiens [Burger 2009]
- 0.02049 mM for 2-([4-[(5-chloro-1,3-benzodioxol-4-yl)amino]pyrimidin-2-yl]amino)benzonitrile; Mammalia [Bardelle 2008]
- 0.0355 mM for 2-([4-[(5-chloro-1,3-benzodioxol-4-yl)amino]pyrimidin-2-yl]amino)benzenesulfonamide; Mammalia [Bardelle 2008]
- 0.041 mM for N4-(5-chloro-1,3-benzodioxol-4-yl)-N2-[2-(methylsulfonyl)phenyl]pyrimidine-2,4-diamine; Mammalia [Bardelle 2008]

References:
[Nam 2004] Nam, N.H.; Lee, S.; Ye, G.; Sun, G.; Parang, K. ATP-phosphopeptide conjugates as inhibitors of Src tyrosine kinases (2004), Bioorg. Med. Chem., 12, 5753-5766.
[Merciris 2003] Merciris, P.; Claussen, W.J.; Joiner, C.H.; Giraud, F. Regulation of K-Cl cotransport by Syk and Src protein tyrosine kinases in deoxygenated sickle cells (2003), Pflugers Arch., 446, 232-238.
[Tauchi 2006] Tauchi, T.; Ohyashiki, K. The second generation of BCR-ABL tyrosine kinase inhibitors (2006), Int. J. Hematol., 83, 294-300.
[Hantschel 2007] Hantschel, O.; Rix, U.; Schmidt, U.; Buerckstuemmer, T.; Kneidinger, M.; Schuetze, G.; Colinge, J.; Bennett, K.L.; Ellmeier, W.; Valent, P.; Superti-Furga, G. The Btk tyrosine kinase is a major target of the Bcr-Abl inhibitor dasatinib (2007), Proc. Natl. Acad. Sci. USA, 104, 13283-13288.
[Radi 2008] Radi, M.; Crespan, E.; Botta, G.; Falchi, F.; Maga, G.; Manetti, F.; Corradi, V.; Mancini, M.; Santucci, M.A.; Schenone, S.; Botta, M. Discovery and SAR of 1,3,4-thiadiazole derivatives as potent Abl tyrosine kinase inhibitors and cytodifferentiating agents (2008), Bioorg. Med. Chem. Lett., 18, 1207-1211.
[Bardelle 2008] Bardelle, C.; Cross, D.; Davenport, S.; Kettle, J.G.; Ko, E.J.; Leach, A.G.; Mortlock, A.; Read, J.; Roberts, N.J.; Robins, P.; Williams, E.J. Inhibitors of the tyrosine kinase EphB4. Part 1: Structure-based design and optimization of a series of 2,4-bis-anilinopyrimidines (2008), Bioorg. Med. Chem. Lett., 18, 2776-2780.
[Wang 2008] Wang, Y.; Shakespeare, W.C.; Huang, W.S.; Sundaramoorthi, R.; Lentini, S.; Das, S.; Liu, S.; Banda, G.; Wen, D.; Zhu, X.; Xu, Q.; Keats, J.; Wang, F.; Wardwell, S.; Ning, Y.; Snodgrass, J.T.; Broudy, M.I.; Russian, K.; Dalgarno, D.; Clackson, T.; Sawyer, T.K. Novel N9-arenethenyl purines as potent dual Src/Abl tyrosine kinase inhibitors (2008), Bioorg. Med. Chem. Lett., 18, 4907-4912.
[Farmer 2008] Farmer, L.J.; Bemis, G.; Britt, S.D.; Cochran, J.; Connors, M.; Harrington, E.M.; Hoock, T.; Markland, W.; Nanthakumar, S.; Taslimi, P.; Haar, E.T.; Wang, J.; Zhaveri, D.; Salituro, F.G. Discovery and SAR of novel 4-thiazolyl-2-phenylaminopyrimidines as potent inhibitors of spleen tyrosine kinase (SYK) (2008), Bioorg. Med. Chem. Lett., 18, 6231-6235.
[Williams 2009] Williams, N.K.; Lucet, I.S.; Klinken, S.P.; Ingley, E.; Rossjohn, J. Crystal structures of the Lyn protein tyrosine kinase domain in its apo- and inhibitor-bound state (2009), J. Biol. Chem., 284, 284-291.
[Lin 2008a] Lin, L.G.; Xie, H.; Li, H.L.; Tong, L.J.; Tang, C.P.; Ke, C.Q.; Liu, Q.F.; Lin, L.P.; Geng, M.Y.; Jiang, H.; Zhao, W.M.; Ding, J.; Ye, Y. Naturally occurring homoisoflavonoids function as potent protein tyrosine kinase inhibitors by c-Src-based high-throughput screening (2008), J. Med. Chem., 51, 4419-4429.
[MacPartlin 2008] MacPartlin, M.; Smith, A.M.; Druker, B.J.; Honigberg, L.A.; Deininger, M.W. Brutons tyrosine kinase is not essential for Bcr-Abl-mediated transformation of lymphoid or myeloid cells (2008), Leukemia, 22, 1354-1360.
[Walz 2008] Walz, C.; Cross, N.C.; Van Etten, R.A.; Reiter, A. Comparison of mutated ABL1 and JAK2 as oncogenes and drug targets in myeloproliferative disorders (2008), Leukemia, 22, 1320-1334.
[Lipka 2008] Lipka, D.B.; Hoffmann, L.S.; Heidel, F.; Markova, B.; Blum, M.C.; Breitenbuecher, F.; Kasper, S.; Kindler, T.; Levine, R.L.; Huber, C.; Fischer, T. LS104, a non-ATP-competitive small-molecule inhibitor of JAK2, is potently inducing apoptosis in JAK2V617F-positive cells (2008), Mol. Cancer Ther., 7, 1176-1184.
[Burger 2009] Burger, R.; Le Gouill, S.; Tai, Y.T.; Shringarpure, R.; Tassone, P.; Neri, P.; Podar, K.; Catley, L.; Hideshima, T.; Chauhan, D.; Caulder, E.; Neilan, C.L.; Vaddi, K.; Li, J.; Gramatzki, M.; Fridman, J.S.; Anderson, K.C. Janus kinase inhibitor INCB20 has antiproliferative and apoptotic effects on human myeloma cells in vitro and in vivo (2009), Mol. Cancer Ther., 8, 26-35.
[Li 2010a] Li, J.; Favata, M.; Kelley, J.A.; Caulder, E.; Thomas, B.; Wen, X.; Sparks, R.B.; Arvanitis, A.; Rogers, J.D.; Combs, A.P.; Vaddi, K.; Solomon, K.A.; Scherle, P.A.; Newton, R.; Fridman, J.S. INCB16562, a JAK1/2 selective inhibitor, is efficacious against multiple myeloma cells and reverses the protective effects of cytokine and stromal cell support (2010), Neoplasia, 12, 28-38.
[Chan 2011] Chan, W.; Wise, S.; Kaufman, M.; Ahn, Y.; Ensinger, C.; Haack, T.; Hood, M.; Jones, J.; Lord, J.; Lu, W.; Miller, D.; Patt, W.; Smith, B.; Petillo, P.; Rutkoski, T.; Telikepalli, H.; Vogeti, L.; Yao, T.; Chun, L.; Clark, R.; Evangelista, P.; Gavrilescu, L Conformational control inhibition of the BCR-ABL1 tyrosine kinase, including the gatekeeper T315I mutant, by the switch-control inhibitor DCC-2036 (2011), Cancer Cell, 19, 556-568.
[Hari 2013] Hari, S.B.; Perera, B.G.; Ranjitkar, P.; Seeliger, M.A.; Maly, D.J. Conformation-selective inhibitors reveal differences in the activation and phosphate-binding loops of the tyrosine kinases Abl and Src (2013), ACS Chem. Biol., 8, 2734-2743.
[De Lucca 2016] De Lucca, G.; Shi, Q.; Liu, Q.; Batt, D.; Beaudoin Bertrand, M.; Rampulla, R.; Mathur, A.; Discenza, L.; DArienzo, C.; Dai, J.; Obermeier, M.; Vickery, R.; Zhang, Y.; Yang, Z.; Marathe, P.; Tebben, A.; Muckelbauer, J.; Chang, C.; Zhang, H.; Gillooly, K.; Small molecule reversible inhibitors of Bruton's tyrosine kinase (BTK): structure-activity relationships leading to the identification of 7-(2-hydroxypropan-2-yl)-4-[2-methyl-3-(4-oxo-3,4-dihydroquinazolin-3-yl)phenyl]-9H-carbazole-1-carboxamide (BMS-935177) (2016), J. Med. Chem., 59, 7915-7935.
[Zou 2016] Zou, Y.; Xiao, J.; Tu, Z.; Zhang, Y.; Yao, K.; Luo, M.; Ding, K.; Zhang, Y.; Lai, Y. Structure-based discovery of novel 4,5,6-trisubstituted pyrimidines as potent covalent Brutons tyrosine kinase inhibitors (2016), Bioorg. Med. Chem. Lett., 26, 3052-3059 .
[Yogo 2016] Yogo, T.; Nagamiya, H.; Seto, M.; Sasaki, S.; Shih-Chung, H.; Ohba, Y.; Tokunaga, N.; Lee, G.N.; Rhim, C.Y.; Yoon, C.H.; Cho, S.Y.; Skene, R.; Yamamoto, S.; Satou, Y.; Kuno, M.; Miyazaki, T.; Nakagawa, H.; Okabe, A.; Marui, S.; Aso, K.; Yoshida, M. Structure-based design and synthesis of 3-amino-1,5-dihydro-4H-pyrazolopyridin-4-one derivatives as tyrosine kinase 2 inhibitors (2016), J. Med. Chem., 59, 733-749 .
[Myers 2018] Myers, S.; Temps, C.; Houston, D.; Brunton, V.; Unciti-Broceta, A. Development of potent inhibitors of receptor tyrosine kinases by ligand-based drug design and target-biased phenotypic screening (2018), J. Med. Chem., 61, 2104-2110 .